Automatic matches of the figure's words to Homo sapiens gene names (unchecked): AGA, BAX, OSM, STAT3, SOX2, MMP1, EGFR

Caption: Plausible mechanism of action of CFM4.17, Telmisartan and Osimertinib combination against non-small cell lung cancers in athymic nude mice. Telmisartan activates the PPAR-γ nuclear receptor, CFM4.17 acts on CARP-1, and Osimertinib inhibits the EGFR mutated gene, increasing AMPK activity and thus regulating the p38 MAPkinase pathway, Lamin B2 protein, JAK-STAT pathway, PDL-1, and NF-κB pathway to maintain apoptosis, cancer metastasis, and immune suppression. Bcl-2: B-cell lymphoma 2, Bax: BCL2-associated X protein, CARP-1: Cell cycle and apoptosis regulatory protein 1, EGFR: epidermal growth factor receptor, CFM-F: lipid formulation of CFM4.17, MMP-1: Matrix metalloproteinase-1, OSM: Osimertinib, PD-L1: Programmed cell death 1 ligand 1, STAT3: Signal transducer and activator of transcription 3, SOX2: SRY-Box Transcription Factor 2, TLM: Telmisartan.
Paper: Combined Transcriptomic and Proteomic Profiling to Unravel Osimertinib, CARP-1 Functional Mimetic (CFM 4.17) Formulation and Telmisartan Combo Treatment in NSCLC Tumor Xenografts. Ramesh Nimma, et al. Pharmaceutics. 2022 Jun;14(6):1156. PMC9230742, F6
Pathway figure: Combined Transcriptomic and Proteomic Profiling to Unravel Osimertinib, CARP-1 Functional Mimetic (CFM 4.17) Formulation and Telmisartan Combo Treatment in NSCLC Tumor Xenografts
